Curated chemical-gene interactions, Comparative Toxicogenomics Database
Organism: Homo sapiens

The compound analog results in decreased expression of mRNA:
- AFP, BAG4, BIRC5, CCNB2, CCND3, CCNF, CDK5, CDKN2C, CHTF18, CKS2, DUSP9, E2F1, F2, FGFR1, G6PD, MAPK14, MAPK3, MCM3, MCM5, MKI67, MYBL2, ORC1, POLA1, TFDP1, UNG (PMID 15924885)

The compound results in increased expression of mRNA:
- DEPP1, FABP1, FNDC4, GDPD3, HPN, INHBE, LSS, NUPR1, PHYH, SERPINA3, WIPI1 (PMID 15342952)
- HMGCR, HMGCS1, LDLR, SC5D (PMID 17052361)
- ASAH1, ASNS, NR0B2 (PMID 17175557)
- HMOX1, IGFBP1 (PMID 15924885)
- CXCL8 (PMID 29594315)
- TMPRSS2 (PMID 32808185)

The compound results in decreased expression of mRNA:
- BIRC2, BIRC5, CCN2, KLF4, MYC, NANOG, POU5F1, SOX2 (PMID 30703373)
- AREG, CCNB2, MSH2, XRCC4 (PMID 15924885)
- AP1S1, TAGLN (PMID 17175557)
- ACE2 (PMID 32808185)
- CRH (PMID 16205782)
- IL1B (PMID 29594315)
- SLC2A3 (PMID 15342952)
- TNF (PMID 8550079)

The compound analog results in increased expression of mRNA:
- ABCB1, ABCC3, BHLHE40, BTG2, BTG3, CDK7, DUSP1, FAS, FOSL1, IKBKG, NR1I2, PDIA2, PIM1, POLD4, TNFRSF14, VEGFA (PMID 15924885)

The compound results in decreased activity of protein:
- CYP2A6, CYP2C19, CYP2C9, CYP2E1, CYP3A4 (PMID 15135088)
- CYP1A1, CYP1B1 (PMID 33814510)
- DRD1, DRD2 (PMID 23611293)
- ABCB1 (PMID 16810505)
- ACHE (PMID 4859365)
- DAO (PMID 18615285)
- KCNH2 (PMID 15071359)

The compound results in increased expression of protein:
- MITF, TYR (PMID 25449126)
- AVP (PMID 3567260)
- CD86 (PMID 19665512)
- PRL (PMID 718334)

The compound results in decreased expression of protein:
- CCN2, CD44 (PMID 30703373)
- CAT (PMID 25449126)

The compound results in increased phosphorylation of protein:
- LATS1, MST1 (PMID 30703373)

The compound binds to protein alternative form:
- ORM1, ORM2 (PMID 8946472)

The compound affects the localization of protein:
- TF (PMID 12501239)

The compound analog results in decreased expression of protein:
- TNF (PMID 15052360)

Interactions in context:
- [the compound co-treated with Cholic Acids] affects the expression of ABCB11 mRNA (PMID 27344345)
- [the compound co-treated with Cholic Acids] affects the expression of ABCB4 mRNA (PMID 27344345)
- the compound inhibits the reaction [ABCG2 protein results in increased transport of Mitoxantrone] (PMID 18834354)
- [the compound co-treated with Cholic Acids] affects the expression of ABCG8 mRNA (PMID 27344345)
- Dichlorvos promotes the reaction [the compound results in decreased activity of ACHE protein] (PMID 4859365)
- [the compound co-treated with Cholic Acids] affects the expression of ALDH1A1 mRNA (PMID 27344345)
- the compound inhibits the reaction [Colforsin results in increased expression of ALPP mRNA] (PMID 16036225)
- the compound inhibits the reaction [Isoproterenol results in increased expression of ALPP mRNA] (PMID 16036225)
- [the compound co-treated with Cholic Acids] affects the expression of APOC4 mRNA (PMID 27344345)
- [the compound co-treated with Cholic Acids] affects the expression of APOF mRNA (PMID 27344345)
- [the compound co-treated with Cholic Acids] affects the expression of ATF4 mRNA (PMID 27344345)
- BDNF affects the susceptibility to the compound (PMID 18408624)
- [the compound co-treated with Cholic Acids] affects the expression of C3 mRNA (PMID 27344345)
- [the compound co-treated with Cholic Acids] affects the expression of C6 mRNA (PMID 27344345)
- the compound inhibits the reaction [platycodin D results in decreased expression of and results in increased secretion of CD274 protein] (PMID 31150782)
- [the compound co-treated with Cholic Acids] affects the expression of CES2 mRNA (PMID 27344345)
- [the compound co-treated with Cholic Acids] affects the expression of CFH mRNA (PMID 27344345)
- [the compound co-treated with Cholic Acids] affects the expression of COL18A1 mRNA (PMID 27344345)
- [the compound co-treated with lipopolysaccharide, E. coli O26-B6] results in decreased expression of CXCL8 mRNA (PMID 29594315)
- the compound inhibits the reaction [Tetrachlorodibenzodioxin results in increased activity of CYP1A1 protein] (PMID 18493746)
- CYP1A1 protein results in decreased susceptibility to the compound (PMID 26477383)
- [Filipin co-treated with the compound co-treated with Wortmannin] inhibits the reaction [Particulate Matter results in increased expression of CYP1A1 mRNA] (PMID 29724254)
- [the compound co-treated with Cholic Acids] affects the expression of CYP1A2 mRNA (PMID 27344345)
- the compound inhibits the reaction [Tetrachlorodibenzodioxin results in increased activity of CYP1A2 protein] (PMID 18493746)
- [CYP1A2 protein co-treated with CYP2C9 protein co-treated with CYP3A4 protein co-treated with CYP2D6 protein co-treated with CYP2C19 protein] affects the susceptibility to the compound (PMID 23397584)
- CYP1A2 protein results in decreased methylation of the compound (PMID 20615392)
- CYP1A2 protein results in decreased susceptibility to the compound (PMID 26477383)
- CYP1A2 protein results in increased metabolism of and results in increased activity of the compound (PMID 19482014)
- CYP1A2 protein results in increased oxidation of the compound (PMID 20615392)
- CYP1B1 protein results in decreased susceptibility to the compound (PMID 26477383)
- [Filipin co-treated with the compound co-treated with Wortmannin] inhibits the reaction [Particulate Matter results in increased expression of CYP1B1 mRNA] (PMID 29724254)
- CYP2A6 protein results in decreased susceptibility to the compound (PMID 26477383)
- the compound inhibits the reaction [Androstenols inhibits the reaction [NR1I3 protein results in increased expression of CYP2B6 mRNA]] (PMID 10037683)
- [the compound results in increased activity of NR1I3 protein alternative form] which results in increased expression of CYP2B6 mRNA (PMID 17041008)
- CYP2B6 protein results in decreased susceptibility to the compound (PMID 26477383)
- CYP2C18 protein results in decreased susceptibility to the compound (PMID 26477383)
- CYP2C19 protein affects the methylation of the compound (PMID 20615392)
- CYP2C19 protein results in decreased susceptibility to the compound (PMID 26477383)
- CYP2C8 protein results in decreased susceptibility to the compound (PMID 26477383)
- CYP2C9 protein results in decreased susceptibility to the compound (PMID 26477383)
- CYP2D6 protein results in decreased susceptibility to the compound (PMID 26477383)
- CYP2D6 protein results in increased metabolism of and results in increased activity of the compound (PMID 19482014)
- CYP2E1 protein results in decreased susceptibility to the compound (PMID 26477383)
- [the compound results in increased activity of NR1I2 protein] which results in increased expression of CYP3A4 mRNA (PMID 17041008)
- CYP3A4 protein affects the methylation of the compound (PMID 20615392)
- CYP3A4 protein affects the oxidation of the compound (PMID 20615392)
- CYP3A4 protein results in decreased susceptibility to the compound (PMID 26477383)
- CYP3A5 protein results in decreased susceptibility to the compound (PMID 26477383)
- CYP3A7 protein results in decreased susceptibility to the compound (PMID 26477383)
- [the compound co-treated with Cholic Acids] affects the expression of CYP8B1 mRNA (PMID 27344345)
- DRD2 polymorphism results in decreased susceptibility to the compound (PMID 15694263)
- [the compound co-treated with Cholic Acids] affects the expression of FBP1 mRNA (PMID 27344345)
- [the compound co-treated with Cholic Acids] affects the expression of FETUB mRNA (PMID 27344345)
- [the compound co-treated with Cholic Acids] affects the expression of FGA mRNA (PMID 27344345)
- [the compound co-treated with Cholic Acids] affects the expression of FGF2 mRNA (PMID 27344345)
- the compound inhibits the reaction [Lipopolysaccharides results in decreased expression of FKBP5 protein] (PMID 21034739)
- [the compound co-treated with Cholic Acids] affects the expression of FTH1 mRNA (PMID 27344345)
- [the compound co-treated with Cholic Acids] affects the expression of GCGR mRNA (PMID 27344345)
- [the compound co-treated with Cholic Acids] affects the expression of GSTA1 mRNA (PMID 27344345)
- the compound promotes the reaction [PAM2-CSK4 results in increased expression of IFNB1 mRNA] (PMID 32796029)
- [the compound co-treated with Ionomycin co-treated with Tetradecanoylphorbol Acetate] results in decreased expression of IFNG mRNA (PMID 29594315)
- [IL6 protein co-treated with IL1A protein co-treated with TNF protein co-treated with lipopolysaccharide, Escherichia coli O111 B4] results in increased susceptibility to the compound (PMID 19362101)
- [the compound co-treated with Ionomycin co-treated with Tetradecanoylphorbol Acetate] results in decreased expression of IL2 mRNA (PMID 29594315)
- the compound inhibits the reaction [IL2 protein results in increased phosphorylation of MAPK1 protein] (PMID 11014349)
- the compound inhibits the reaction [IL2 protein results in increased phosphorylation of MAPK3 protein] (PMID 11014349)
- the compound inhibits the reaction [KCNH2 protein results in increased transport of Thallium] (PMID 21158687)
- [the compound co-treated with Cholic Acids] affects the expression of KLF4 mRNA (PMID 27344345)
- [the compound co-treated with Cholic Acids] affects the expression of KLKB1 mRNA (PMID 27344345)
- [the compound co-treated with Cholic Acids] affects the expression of KNG1 mRNA (PMID 27344345)
- the compound inhibits the reaction [FSL-1 lipoprotein, synthetic results in increased expression of MMP9 mRNA] (PMID 25200491)
- the compound inhibits the reaction [FSL-1 lipoprotein, synthetic results in increased secretion of MMP9 protein] (PMID 25200491)
- [the compound co-treated with Cholic Acids] affects the expression of NR1I3 mRNA (PMID 27344345)
- the compound inhibits the reaction [Warfarin binds to ORM1 protein alternative form] (PMID 8946472)
- the compound inhibits the reaction [Imipramine binds to ORM2 protein alternative form] (PMID 8946472)
- the compound inhibits the reaction [SLC22A2 protein results in increased uptake of 4-(4-dimethylaminostyryl)-1-methylpyridinium] (PMID 21599003)
- [the compound co-treated with Cholic Acids] affects the expression of SLC22A7 mRNA (PMID 27344345)
- the compound inhibits the reaction [Copper affects the localization of SLC31A1 protein] (PMID 12501239)
- [the compound co-treated with Cholic Acids] affects the expression of SLC51B mRNA (PMID 27344345)
- [the compound co-treated with Cholic Acids] affects the expression of SPP1 mRNA (PMID 27344345)
- the compound results in increased cleavage of and results in increased activity of SREBF2 protein (PMID 17052361)
- the compound inhibits the reaction [Tretinoin results in increased activity of STS protein] (PMID 16178010)
- the compound results in decreased expression of and results in decreased activity of TNF protein (PMID 8550079)
- [the compound co-treated with Cholic Acids] affects the expression of TXNRD1 mRNA (PMID 27344345)
- the compound results in decreased expression of and results in increased phosphorylation of and affects the localization of YAP1 protein (PMID 30703373)

Effects on cell and tissue processes:
- benzyloxycarbonyl-valyl-alanyl-aspartic acid inhibits the reaction [[the compound co-treated with IL2 protein] results in increased apoptotic process], in Lymphocytes (PMID 11014349)
- [the compound co-treated with IL2 protein] results in increased apoptotic process, in Lymphocytes (PMID 11014349)
- the compound results in increased apoptotic process, in Lymphocytes (PMID 11014349)
- sphingosine 1-phosphate inhibits the reaction [[the compound co-treated with IL2 protein] results in increased apoptotic process], in Lymphocytes (PMID 11014349)
- the compound affects ATP metabolic process, in Hepatocytes, Cell Line, Transformed, Spheroids, Cellular (PMID 34762139)
- [the compound affects ATP metabolic process] which results in decreased abundance of Adenosine Triphosphate, in Hepatocytes, Cell Line, Transformed, Spheroids, Cellular (PMID 34762139)
- the compound affects calcium ion homeostasis, in Hepatocytes, Cells, Cultured (PMID 30426164)
- the compound results in decreased cell aggregation, in Mammary Glands, Human, Cell Line, Tumor, Spheroids, Cellular (PMID 30703373)
- [[the compound results in increased response to antineoplastic agent] which results in increased susceptibility to Doxorubicin] which results in decreased cell aggregation, in Mammary Glands, Human, Cell Line, Tumor, Spheroids, Cellular (PMID 30703373)
- [[the compound results in increased response to antineoplastic agent] which results in increased susceptibility to Paclitaxel] which results in decreased cell aggregation, in Mammary Glands, Human, Cell Line, Tumor, Spheroids, Cellular (PMID 30703373)
- YAP1 mRNA inhibits the reaction [the compound results in decreased cell aggregation], in Mammary Glands, Human, Cell Line, Tumor, Spheroids, Cellular (PMID 30703373)
- the compound inhibits the reaction [Calcium results in increased cell death], in Neural Crest, Cell Line, Tumor (PMID 3796890)
- the compound results in increased cell death, in Neural Crest, Cell Line, Tumor (PMID 3796890)
- the compound results in increased cell death, in Hep G2 Cells (PMID 40024757)
- [the compound results in increased cell death] which results in increased lactate dehydrogenase activity, in Hep G2 Cells, Extracellular Fluid (PMID 40024757)
- the compound affects cell growth, in Hepatocytes, Cells, Cultured (PMID 30426164)
- the compound results in decreased cell population proliferation, in Hep G2 Cells (PMID 24189122)
- the compound results in decreased cell population proliferation, in Hepatocytes, Cells, Cultured (PMID 24189122)
- [the compound results in increased negative regulation of oxidoreductase activity] which results in decreased cellular aldehyde metabolic process, in Mammary Glands, Human, Cell Line, Tumor, Spheroids, Cellular (PMID 30703373)
- the compound affects cellular calcium ion homeostasis, in Hepatocytes, Cells, Cultured, Intracellular Space (PMID 35156134)
- [the compound affects cellular calcium ion homeostasis] which results in increased abundance of Calcium, in Hepatocytes, Cells, Cultured, Intracellular Space (PMID 35156134)
- the compound inhibits the reaction [APP protein modified form results in decreased cellular metabolic process], in Neurons, Cell Line, Tumor (PMID 28721267)
- the compound results in decreased cellular metabolic process, in Hepatocytes, Cell Line, Transformed, Spheroids, Cellular (PMID 34762139)
- [the compound co-treated with IL2 protein] results in increased DNA catabolic process, in Lymphocytes (PMID 11014349)
- the compound affects glutathione biosynthetic process, in Hepatocytes, Cells, Cultured (PMID 30426164)
- the compound results in decreased hexokinase activity, in Erythrocytes (PMID 28266800)
- the compound affects import into cell, in Kidney Tubules, Proximal, Epithelial Cells, Cell Line, Transformed (PMID 39332791)
- [the compound affects import into cell] which results in decreased uptake of bismuth tripotassium dicitrate, in Kidney Tubules, Proximal, Epithelial Cells, Cell Line, Transformed (PMID 39332791)
- [the compound affects response to bismuth] which affects import into cell, in Kidney Tubules, Proximal, Epithelial Cells, Cell Line, Transformed (PMID 39332791)
- [[the compound affects response to bismuth] which affects import into cell] which results in decreased uptake of bismuth tripotassium dicitrate, in Kidney Tubules, Proximal, Epithelial Cells, Cell Line, Transformed (PMID 39332791)
- the compound affects leukocyte chemotaxis, in Neutrophils (PMID 6092486)
- the compound affects lipid biosynthetic process, in Hepatocytes, Cells, Cultured (PMID 30426164)
- the compound affects lipid metabolic process, in Hep G2 Cells (PMID 35156134)
- the compound affects lipid metabolic process, in Hepatocytes, Cells, Cultured (PMID 35156134)
- [the compound affects lipid metabolic process] which results in increased abundance of Lipids, in Hep G2 Cells (PMID 35156134)
- [the compound affects lipid metabolic process] which results in increased abundance of Phospholipids, in Hepatocytes, Cells, Cultured (PMID 35156134)
- the compound results in increased negative regulation of cell population proliferation, in Mammary Glands, Human, Cell Line, Tumor (PMID 30703373)
- [[the compound results in increased response to antineoplastic agent] which results in increased susceptibility to Doxorubicin] which results in increased negative regulation of cell population proliferation, in Mammary Glands, Human, Cell Line, Tumor (PMID 30703373)
- [[Doxorubicin results in increased response to xenobiotic stimulus] which results in increased susceptibility to the compound] which results in increased negative regulation of cell population proliferation, in Mammary Glands, Human, Cell Line, Tumor (PMID 30703373)
- [Filipin co-treated with the compound co-treated with Wortmannin] results in increased negative regulation of endocytosis, in A549 Cells (PMID 29724254)
- the compound results in increased negative regulation of oxidoreductase activity, in Mammary Glands, Human, Cell Line, Tumor, Spheroids, Cellular (PMID 30703373)
- the compound results in increased negative regulation of protein localization to nucleus, in Mammary Glands, Human, Cell Line, Tumor (PMID 30703373)
- [the compound results in increased negative regulation of protein localization to nucleus] which affects the localization of YAP1 protein, in Mammary Glands, Human, Cell Line, Tumor (PMID 30703373)
- the compound results in increased negative regulation of somatic stem cell population maintenance, in Mammary Glands, Human, Cell Line, Tumor, Spheroids, Cellular (PMID 30703373)
- the compound results in increased phospholipid biosynthetic process, in Hepatocytes, Cells, Cultured (PMID 30426164)
- the compound affects positive regulation of cell death, in Hep G2 Cells (PMID 23397584)
- the compound results in increased positive regulation of cell death, in Melanocytes, Cells, Cultured (PMID 25449126)
- the compound results in increased positive regulation of cell death, in Hepatocytes, Cell Line (PMID 25512232)
- the compound results in increased positive regulation of hydrogen peroxide biosynthetic process, in Melanocytes, Cells, Cultured (PMID 25449126)
- the compound results in increased positive regulation of melanin biosynthetic process, in Melanocytes, Cells, Cultured (PMID 25449126)
- the compound results in increased positive regulation of superoxide dismutase activity, in Melanocytes, Cells, Cultured (PMID 25449126)
- the compound affects reactive oxygen species biosynthetic process, in Hepatocytes, Cells, Cultured (PMID 30426164)
- the compound affects reactive oxygen species metabolic process, in Hep G2 Cells (PMID 35156134)
- the compound affects reactive oxygen species metabolic process, in Hepatocytes, Cells, Cultured (PMID 35156134)
- [the compound affects reactive oxygen species metabolic process] which results in increased abundance of Reactive Oxygen Species, in Hep G2 Cells (PMID 35156134)
- [the compound affects reactive oxygen species metabolic process] which results in increased abundance of Reactive Oxygen Species, in Hepatocytes, Cells, Cultured (PMID 35156134)
- the compound results in increased reactive oxygen species metabolic process, in Hep G2 Cells (PMID 24189122)
- the compound affects regulation of glutathione peroxidase activity, in Melanocytes, Cells, Cultured (PMID 25449126)
- the compound affects regulation of mitochondrial membrane potential, in Hepatocytes, Cells, Cultured (PMID 24189122, 30426164)
- [the compound co-treated with IL2 protein] results in decreased regulation of mitochondrial membrane potential, in Lymphocytes (PMID 11014349)
- the compound results in increased response to antineoplastic agent, in Mammary Glands, Human, Cell Line, Tumor (PMID 30703373)
- [the compound results in increased response to antineoplastic agent] which results in increased susceptibility to Doxorubicin, in Mammary Glands, Human, Cell Line, Tumor (PMID 30703373)
- [the compound results in increased response to antineoplastic agent] which results in increased susceptibility to Paclitaxel, in Mammary Glands, Human, Cell Line, Tumor (PMID 30703373)
- the compound affects response to bismuth, in Kidney Tubules, Proximal, Epithelial Cells, Cell Line, Transformed (PMID 39332791)
- [the compound affects response to bismuth] which results in decreased uptake of bismuth tripotassium dicitrate, in Kidney Tubules, Proximal, Epithelial Cells, Cell Line, Transformed (PMID 39332791)
- the compound results in increased response to UV-A, in Keratinocytes, Cell Line (PMID 17141480)
- [the compound results in increased response to UV-A] which results in increased activity of CASP3 protein, in Keratinocytes, Cell Line (PMID 17141480)
- [the compound results in increased response to UV-A] which results in increased cleavage of PARP1 protein, in Keratinocytes, Cell Line (PMID 17141480)
- [Doxorubicin results in increased response to xenobiotic stimulus] which results in increased susceptibility to the compound, in Mammary Glands, Human, Cell Line, Tumor (PMID 30703373)
- the compound affects superoxide anion generation, in Hepatocytes, Cells, Cultured, Mitochondria (PMID 30426164)

Compound: Chlorpromazine (MeSH D002746)
